# ALL-1 supercomplex

Organism: Homo sapiens

## Subunits
Lysine-specific histone demethylase 1A (KDM1A, UniProt O60341), EC 1.-.-.-. Histone demethylase that demethylates both 'Lys-4' (H3K4me) and 'Lys-9' (H3K9me) of histone H3, thereby acting as a coactivator or a corepressor, depending on the context. Acts by oxidizing the substrate by FAD to generate the corresponding imine that is subsequently hydrolyzed. Acts as a corepressor by mediating demethylation of H3K4me, a specific tag for epigenetic transcriptional activation. Demethylates both mono- (H3K4me1) and di-methylated (H3K4me2) H3K4me. May play a role in the repression of neuronal genes. Alone, it is unable to demethylate H3K4me on nucleosomes and requires the presence of RCOR1/CoREST to achieve such activity. Also acts as a coactivator of androgen receptor (ANDR)-dependent transcription, by being recruited to ANDR target genes and mediating demethylation of H3K9me, a specific tag for epigenetic transcriptional repression. The presence of PRKCB in ANDR-containing complexes, which mediates phosphorylation of 'Thr- 6' of histone H3 (H3T6ph), a specific tag that prevents demethylation H3K4me, prevents H3K4me demethylase activity of KDM1A. Demethylates di-methylated 'Lys-370' of p53/TP53 which prevents interaction of p53/TP53 with TP53BP1 and represses p53/TP53-mediated transcriptional activation. Demethylates and stabilizes the DNA methylase DNMT1. Required for gastrulation during embryogenesis
Chromodomain-helicase-DNA-binding protein 3 (CHD3, UniProt Q12873), EC 3.6.4.12. Component of the histone deacetylase NuRD complex which participates in the remodeling of chromatin by deacetylating histones. Required for anchoring centrosomal pericentrin in both interphase and mitosis, for spindle organization and centrosome integrity.
Cleavage and polyadenylation specificity factor subunit 2 (CPSF2, UniProt Q9P2I0). Component of the cleavage and polyadenylation specificity factor (CPSF) complex that play a key role in pre-mRNA 3'-end formation, recognizing the AAUAAA signal sequence and interacting with poly(A) polymerase and other factors to bring about cleavage and poly(A) addition. Involved in the histone 3' end pre-mRNA processing.
116 kDa U5 small nuclear ribonucleoprotein component (EFTUD2, UniProt Q15029). Component of the U5 snRNP complex required for pre-mRNA splicing
Histone deacetylase 1 (HDAC1, UniProt Q13547), EC 3.5.1.98. Responsible for the deacetylation of lysine residues on the N-terminal part of the core histones (H2A, H2B, H3 and H4). Histone deacetylation gives a tag for epigenetic repression and plays an important role in transcriptional regulation, cell cycle progression and developmental events. Histone deacetylases act via the formation of large multiprotein complexes. Deacetylates SP proteins, SP1 and SP3, and regulates their function. Component of the BRG1-RB1-HDAC1 complex, which negatively regulates the CREST-mediated transcription in resting neurons. Upon calcium stimulation, HDAC1 is released from the complex and CREBBP is recruited, which facilitates transcriptional activation. Deacetylates TSHZ3 and regulates its transcriptional repressor activity. Deacetylates 'Lys-310' in RELA and thereby inhibits the transcriptional activity of NF-kappa-B. Deacetylates NR1D2 and abrogates the effect of KAT5-mediated relieving of NR1D2 transcription repression activity. Component of a RCOR/GFI/KDM1A/HDAC complex that suppresses, via histone deacetylase (HDAC) recruitment, a number of genes implicated in multilineage blood cell development. Involved in CIART-mediated transcriptional repression of the circadian transcriptional activator: CLOCK-ARNTL/BMAL1 heterodimer. Required for the transcriptional repression of circadian target genes, such as PER1, mediated by the large PER complex or CRY1 through histone deacetylation.
Histone deacetylase 2 (HDAC2, UniProt Q92769), EC 3.5.1.98. Forms transcriptional repressor complexes by associating with MAD, SIN3, YY1 and N-COR. Interacts in the late S-phase of DNA-replication with DNMT1 in the other transcriptional repressor complex composed of DNMT1, DMAP1, PCNA, CAF1. Deacetylates TSHZ3 and regulates its transcriptional repressor activity
Methyl-CpG-binding domain protein 3 (MBD3, UniProt O95983). Acts as transcriptional repressor and plays a role in gene silencing. Does not bind to DNA by itself (PubMed:12124384). Binds to DNA with a preference for sites containing methylated CpG dinucleotides (in vitro). Binds to a lesser degree DNA containing unmethylated CpG dinucleotides (PubMed:24307175). Recruits histone deacetylases and DNA methyltransferases.
Histone-lysine N-methyltransferase MLL (MLL, UniProt Q03164), EC 2.1.1.43. Histone methyltransferase that plays an essential role in early development and hematopoiesis. Catalytic subunit of the MLL1/MLL complex, a multiprotein complex that mediates both methylation of 'Lys-4' of histone H3 (H3K4me) complex and acetylation of 'Lys-16' of histone H4 (H4K16ac). In the MLL1/MLL complex, it specifically mediates H3K4me, a specific tag for epigenetic transcriptional activation. Has weak methyltransferase activity by itself, and requires other component of the MLL1/MLL complex to obtain full methyltransferase activity. Has no activity toward histone H3 phosphorylated on 'Thr-3', less activity toward H3 dimethylated on 'Arg-8' or 'Lys-9', while it has higher activity toward H3 acetylated on 'Lys-9'. Required for transcriptional activation of HOXA9. Promotes PPP1R15A-induced apoptosis.
Metastasis-associated protein MTA2 (MTA2, UniProt O94776). May be involved in the regulation of gene expression as repressor and activator. The repression might be related to covalent modification of histone proteins.
GTP-binding nuclear protein Ran (RAN, UniProt P62826). Enhances AR-mediated transactivation. Transactivation decreases as the poly-Gln length within AR increases
Histone-binding protein RBBP4 (RBBP4, UniProt Q09028). Core histone-binding subunit that may target chromatin assembly factors, chromatin remodeling factors and histone deacetylases to their histone substrates in a manner that is regulated by nucleosomal DNA. Component of several complexes which regulate chromatin metabolism. These include the chromatin assembly factor 1 (CAF-1) complex, which is required for chromatin assembly following DNA replication and DNA repair; the core histone deacetylase (HDAC) complex, which promotes histone deacetylation and consequent transcriptional repression; the nucleosome remodeling and histone deacetylase complex (the NuRD complex), which promotes transcriptional repression by histone deacetylation and nucleosome remodeling; the PRC2/EED-EZH2 complex, which promotes repression of homeotic genes during development; and the NURF (nucleosome remodeling factor) complex.
Retinoblastoma-binding protein 5 (RBBP5, UniProt Q15291). In embryonic stem (ES) cells, plays a crucial role in the differentiation potential, particularly along the neural lineage, regulating gene induction and H3 'Lys-4' methylation at key developmental loci, including that mediated by retinoic acid (By similarity). As part of the MLL1/MLL complex, involved in mono-, di- and trimethylation at 'Lys-4' of histone H3. Histone H3 'Lys-4' methylation represents a specific tag for epigenetic transcriptional activation.
Histone-binding protein RBBP7 (RBBP7, UniProt Q16576). Core histone-binding subunit that may target chromatin remodeling factors, histone acetyltransferases and histone deacetylases to their histone substrates in a manner that is regulated by nucleosomal DNA. Component of several complexes which regulate chromatin metabolism. These include the type B histone acetyltransferase (HAT) complex, which is required for chromatin assembly following DNA replication; the core histone deacetylase (HDAC) complex, which promotes histone deacetylation and consequent transcriptional repression; the nucleosome remodeling and histone deacetylase complex (the NuRD complex), which promotes transcriptional repression by histone deacetylation and nucleosome remodeling; and the PRC2/EED-EZH2 complex, which promotes repression of homeotic genes during development; and the NURF (nucleosome remodeling factor) complex.
Histone deacetylase complex subunit SAP18 (SAP18, UniProt O00422). Component of the SIN3-repressing complex. Enhances the ability of SIN3-HDAC1-mediated transcriptional repression. When tethered to the promoter, it can direct the formation of a repressive complex to core histone proteins. Auxiliary component of the splicing-dependent multiprotein exon junction complex (EJC) deposited at splice junction on mRNAs. The EJC is a dynamic structure consisting of core proteins and several peripheral nuclear and cytoplasmic associated factors that join the complex only transiently either during EJC assembly or during subsequent mRNA metabolism. Component of the ASAP and PSAP complexes which bind RNA in a sequence-independent manner and are proposed to be recruited to the EJC prior to or during the splicing process and to regulate specific excision of introns in specific transcription subsets. The ASAP complex can inhibit mRNA processing during in vitro splicing reactions. The ASAP complex promotes apoptosis and is disassembled after induction of apoptosis. Involved in the splicing modulation of BCL2L1/Bcl-X (and probably other apoptotic genes); specifically inhibits the formation of proapoptotic isoforms such as Bcl-X(S); the activity is different from the established EJC assembly and function.
Histone deacetylase complex subunit SAP30 (SAP30, UniProt O75446). Involved in the functional recruitment of the Sin3-histone deacetylase complex (HDAC) to a specific subset of N-CoR corepressor complexes. Capable of transcription repression by N-CoR. Active in deacetylating core histone octamers (when in a complex) but inactive in deacetylating nucleosomal histones.
Paired amphipathic helix protein Sin3a (SIN3A, UniProt Q96ST3). Acts as a transcriptional repressor. Corepressor for REST. Interacts with MXI1 to repress MYC responsive genes and antagonize MYC oncogenic activities. Also interacts with MXD1-MAX heterodimers to repress transcription by tethering SIN3A to DNA. Acts cooperatively with OGT to repress transcription in parallel with histone deacetylation. Involved in he control of the circadian rhythms. Required for the transcriptional repression of circadian target genes, such as PER1, mediated by the large PER complex through histone deacetylation.
Probable global transcription activator SNF2L2 (SMARCA2, UniProt P51531), EC 3.6.4.-. Transcriptional coactivator cooperating with nuclear hormone receptors to potentiate transcriptional activation. Belongs to the neural progenitors-specific chromatin remodeling complex (npBAF complex) and the neuron-specific chromatin remodeling complex (nBAF complex). During neural development a switch from a stem/progenitor to a postmitotic chromatin remodeling mechanism occurs as neurons exit the cell cycle and become committed to their adult state. The transition from proliferating neural stem/progenitor cells to postmitotic neurons requires a switch in subunit composition of the npBAF and nBAF complexes. As neural progenitors exit mitosis and differentiate into neurons, npBAF complexes which contain ACTL6A/BAF53A and PHF10/BAF45A, are exchanged for homologous alternative ACTL6B/BAF53B and DPF1/BAF45B or DPF3/BAF45C subunits in neuron-specific complexes (nBAF). The npBAF complex is essential for the self-renewal/proliferative capacity of the multipotent neural stem cells. The nBAF complex along with CREST plays a role regulating the activity of genes essential for dendrite growth (By similarity).
SWI/SNF-related matrix-associated actin-dependent regulator of chromatin subfamily A member 5 (SMARCA5, UniProt O60264), EC 3.6.4.-. Helicase that possesses intrinsic ATP-dependent nucleosome-remodeling activity. Complexes containing SMARCA5 are capable of forming ordered nucleosome arrays on chromatin; this may require intact histone H4 tails. Also required for replication of pericentric heterochromatin in S-phase specifically in conjunction with BAZ1A. Probably plays a role in repression of polI dependent transcription of the rDNA locus, through the recruitment of the SIN3/HDAC1 corepressor complex to the rDNA promoter. Essential component of the WICH complex, a chromatin remodeling complex that mobilizes nucleosomes and reconfigures irregular chromatin to a regular nucleosomal array structure. The WICH complex regulates the transcription of various genes, has a role in RNA polymerase I and RNA polymerase III transcription, mediates the histone H2AX phosphorylation at 'Tyr-142', and is involved in the maintenance of chromatin structures during DNA replication processes. Essential component of the NoRC (nucleolar remodeling complex) complex, a complex that mediates silencing of a fraction of rDNA by recruiting histone-modifying enzymes and DNA methyltransferases, leading to heterochromatin formation and transcriptional silencing.
SWI/SNF-related matrix-associated actin-dependent regulator of chromatin subfamily B member 1 (SMARCB1, UniProt Q12824). Core component of the BAF (hSWI/SNF) complex. This ATP-dependent chromatin-remodeling complex plays important roles in cell proliferation and differentiation, in cellular antiviral activities and inhibition of tumor formation. The BAF complex is able to create a stable, altered form of chromatin that constrains fewer negative supercoils than normal. This change in supercoiling would be due to the conversion of up to one-half of the nucleosomes on polynucleosomal arrays into asymmetric structures, termed altosomes, each composed of 2 histones octamers. Stimulates in vitro the remodeling activity of SMARCA4/BRG1/BAF190A. Involved in activation of CSF1 promoter. Belongs to the neural progenitors-specific chromatin remodeling complex (npBAF complex) and the neuron-specific chromatin remodeling complex (nBAF complex). During neural development a switch from a stem/progenitor to a post-mitotic chromatin remodeling mechanism occurs as neurons exit the cell cycle and become committed to their adult state. The transition from proliferating neural stem/progenitor cells to post-mitotic neurons requires a switch in subunit composition of the npBAF and nBAF complexes. As neural progenitors exit mitosis and differentiate into neurons, npBAF complexes which contain ACTL6A/BAF53A and PHF10/BAF45A, are exchanged for homologous alternative ACTL6B/BAF53B and DPF1/BAF45B or DPF3/BAF45C subunits in neuron-specific complexes (nBAF). The npBAF complex is essential for the self-renewal/proliferative capacity of the multipotent neural stem cells. The nBAF complex along with CREST plays a role regulating the activity of genes essential for dendrite growth (By similarity). Plays a key role in cell-cycle control and causes cell cycle arrest in G0/G1.
SWI/SNF complex subunit SMARCC1 (SMARCC1, UniProt Q92922). Involved in transcriptional activation and repression of select genes by chromatin remodeling (alteration of DNA-nucleosome topology). May stimulate the ATPase activity of the catalytic subunit of the complex. Belongs to the neural progenitors-specific chromatin remodeling complex (npBAF complex) and the neuron-specific chromatin remodeling complex (nBAF complex). During neural development a switch from a stem/progenitor to a post-mitotic chromatin remodeling mechanism occurs as neurons exit the cell cycle and become committed to their adult state. The transition from proliferating neural stem/progenitor cells to post-mitotic neurons requires a switch in subunit composition of the npBAF and nBAF complexes. As neural progenitors exit mitosis and differentiate into neurons, npBAF complexes which contain ACTL6A/BAF53A and PHF10/BAF45A, are exchanged for homologous alternative ACTL6B/BAF53B and DPF1/BAF45B or DPF3/BAF45C subunits in neuron-specific complexes (nBAF). The npBAF complex is essential for the self-renewal/proliferative capacity of the multipotent neural stem cells. The nBAF complex along with CREST plays a role regulating the activity of genes essential for dendrite growth (By similarity).
SWI/SNF complex subunit SMARCC2 (SMARCC2, UniProt Q8TAQ2). Involved in transcriptional activation and repression of select genes by chromatin remodeling (alteration of DNA-nucleosome topology). Can stimulate the ATPase activity of the catalytic subunit of these complexes. May be required for CoREST dependent repression of neuronal specific gene promoters in non-neuronal cells. Belongs to the neural progenitors-specific chromatin remodeling complex (npBAF complex) and the neuron-specific chromatin remodeling complex (nBAF complex). During neural development a switch from a stem/progenitor to a post-mitotic chromatin remodeling mechanism occurs as neurons exit the cell cycle and become committed to their adult state. The transition from proliferating neural stem/progenitor cells to post-mitotic neurons requires a switch in subunit composition of the npBAF and nBAF complexes. As neural progenitors exit mitosis and differentiate into neurons, npBAF complexes which contain ACTL6A/BAF53A and PHF10/BAF45A, are exchanged for homologous alternative ACTL6B/BAF53B and DPF1/BAF45B or DPF3/BAF45C subunits in neuron-specific complexes (nBAF). The npBAF complex is essential for the self-renewal/proliferative capacity of the multipotent neural stem cells. The nBAF complex along with CREST plays a role regulating the activity of genes essential for dendrite growth (By similarity).
Symplekin (SYMPK, UniProt Q92797). Scaffold protein that functions as a component of a multimolecular complex involved in histone mRNA 3'-end processing. Specific component of the tight junction (TJ) plaque, but might not be an exclusively junctional component. May have a house-keeping rule. Is involved in pre-mRNA polyadenylation. Enhances SSU72 phosphatase activity.
Transcription initiation factor TFIID subunit 1 (TAF1, UniProt P21675), EC 2.3.1.48; 2.7.11.1. Largest component and core scaffold of the TFIID basal transcription factor complex. Contains novel N- and C-terminal Ser/Thr kinase domains which can autophosphorylate or transphosphorylate other transcription factors. Phosphorylates TP53 on 'Thr-55' which leads to MDM2-mediated degradation of TP53. Phosphorylates GTF2A1 and GTF2F1 on Ser residues. Possesses DNA- binding activity. Essential for progression of the G1 phase of the cell cycle
Transcription initiation factor TFIID subunit 12 (TAF12, UniProt Q16514). TAFs are components of the transcription factor IID (TFIID) complex, PCAF histone acetylase complex and TBP-free TAFII complex (TFTC). TAFs components-TIIFD are essential for mediating regulation of RNA polymerase transcription.
Transcription initiation factor TFIID subunit 6 (TAF6, UniProt P49848). TAFs are components of the transcription factor IID (TFIID) complex, PCAF histone acetylase complex and TBP-free TAFII complex (TFTC). TIIFD is multimeric protein complex that plays a central role in mediating promoter responses to various activators and repressors.
Transcription initiation factor TFIID subunit 9 (TAF9, UniProt Q16594). Essential for cell viability. TAF9 and TAF9B are involved in transcriptional activation as well as repression of distinct but overlapping sets of genes. May have a role in gene regulation associated with apoptosis. TAFs are components of the transcription factor IID (TFIID) complex, the TBP-free TAFII complex (TFTC), the PCAF histone acetylase complex and the STAGA transcription coactivator-HAT complex. TFIID or TFTC are essential for the regulation of RNA polymerase II-mediated transcription.
TATA-box-binding protein (TBP, UniProt P20226). General transcription factor that functions at the core of the DNA-binding multiprotein factor TFIID. Binding of TFIID to the TATA box is the initial transcriptional step of the pre-initiation complex (PIC), playing a role in the activation of eukaryotic genes transcribed by RNA polymerase II. Component of the transcription factor SL1/TIF-IB complex, which is involved in the assembly of the PIC (preinitiation complex) during RNA polymerase I-dependent transcription. The rate of PIC formation probably is primarily dependent on the rate of association of SL1 with the rDNA promoter. SL1 is involved in stabilization of nucleolar transcription factor 1/UBTF on rDNA.
WD repeat-containing protein 5 (WDR5, UniProt P61964). Contributes to histone modification. May position the N-terminus of histone H3 for efficient trimethylation at 'Lys-4'. As part of the MLL1/MLL complex it is involved in methylation and dimethylation at 'Lys-4' of histone H3. H3 'Lys-4' methylation represents a specific tag for epigenetic transcriptional activation. As part of the NSL complex it may be involved in acetylation of nucleosomal histone H4 on several lysine residues. May regulate osteoblasts differentiation.